Organism: Mycolicibacterium vanbaalenii (strain DSM 7251 / JCM 13017 / BCRC 16820 / KCTC 9966 / NRRL B-24157 / PYR-1) (Mycobacterium vanbaalenii)

Member: Peroxynitrite isomerase 1, gene Mvan_0449, UniProt A1T297, EC 5.99.-.-
  peroxynitrite => nitrate [RHEA:63116]
  Cofactors: heme b
  Function: Heme-binding protein able to scavenge peroxynitrite and to protect free L-tyrosine against peroxynitrite-mediated nitration, by acting as a peroxynitrite isomerase that converts peroxynitrite to nitrate. Therefore, this protein likely plays a role in peroxynitrite sensing and in the detoxification of reactive nitrogen and oxygen species (RNS and ROS, respectively). Is able to bind nitric oxide (NO) in vitro, but may act as a sensor of peroxynitrite levels in vivo.
  Evidence for the pathway: by sequence model
Member: Peroxynitrite isomerase 2, gene Mvan_5105, UniProt A1TFC6, EC 5.99.-.-
  peroxynitrite => nitrate [RHEA:63116]
  Cofactors: heme b
  Evidence for the pathway: by sequence model

Pathway: Nitrogen metabolism in Mycolicibacterium vanbaalenii (strain DSM 7251 / JCM 13017 / BCRC 16820 / KCTC 9966 / NRRL B-24157 / PYR-1) (Mycobacterium vanbaalenii).
